Reaction: 5'-Hydroxycotinine + Oxidized-Flavoproteins + H2O = Reduced-Flavoproteins + O2 + (-)-cotinine
Not balanced or not checked.
Compounds:
- 5'-Hydroxycotinine (MNXM10273; chebi:173530), C10H12N2O2, charge 0, SMILES CN1C(=O)CC[C@@]1(O)C1=CC=CN=C1
- Oxidized-Flavoproteins (MNXM729102; seedM:cpd27744), C12H9N4O2*, charge 0, SMILES [*]N1C2=CC(C)=C(C)C=C2N=C2C(=O)NC(=O)N=C21
- H2O (WATER; mnx:WATER), H2O, charge 0, SMILES [H]O[H]
- Reduced-Flavoproteins (MNXM728243; seedM:cpd28070), C12H11N4O2*, charge 0, SMILES [*]N1C2=CC(C)=C(C)C=C2NC2C(=O)NC(=O)N=C21
- O2 (MNXM735438; chebi:15379), O2, charge 0, SMILES O=O
- (-)-cotinine (MNXM737419; chebi:68641), C10H12N2O, charge 0, SMILES CN1C(=O)CC[C@H]1C1=CN=CC=C1

The same reaction in each source database:
- ModelSEED: O2 + cotinine + Reduced-Flavoproteins = H2O + H+ + 5'-hydroxycotinine + Oxidized-Flavoproteins

Names: RXN66-163.c; RXN66-163.r; unspecific monooxygenase
EC numbers: 1.14.14.1 (unspecific monooxygenase)
Source identifiers: ModelSEED rxn26818, ModelSEED rxn26819
MetaNetX MNXR177907
